Estradiol
organism not stated, Comparative Toxicogenomics Database, MeSH D004958

Estradiol binds to protein:
- AR (PMID 25349334)
- ESR1 (PMID 14575643)
- ESR2 (PMID 20686605)

Estradiol results in increased activity of protein:
- ESR1 (PMID 16819505)
- ESR2 (PMID 22989670)
- NOS3 (PMID 15956360)

Estradiol results in increased expression of:
- CTSD (PMID 10030690)
- PTGS2 (PMID 17408863)

Estradiol results in increased expression of mRNA:
- ESR1 (PMID 23399300)
- TGFA (PMID 12594813)

Estradiol affects the localization of protein:
- ESR1 (PMID 19723634)

Estradiol results in increased susceptibility to protein:
- TRH (PMID 22785235)

Interactions in context:
- ABCC2 protein results in increased uptake of Estradiol (PMID 22683417)
- raloxifene-4'-beta-glucuronide inhibits the reaction [ABCC2 protein results in increased uptake of Estradiol] (PMID 22683417)
- Estradiol inhibits the reaction [AKR1B10 protein results in increased reduction of 4-(N-methyl-N-nitrosamino)-1-(3-pyridyl)-1-butanone] (PMID 28257955)
- Estradiol inhibits the reaction [AKR1C2 protein results in increased reduction of 4-(N-methyl-N-nitrosamino)-1-(3-pyridyl)-1-butanone] (PMID 28257955)
- AKR1C3 protein results in increased activity of Estradiol (PMID 19320734)
- AVP protein results in decreased secretion of Estradiol (PMID 4060975)
- CARTPT protein inhibits the reaction [BMP2 protein results in increased abundance of Estradiol] (PMID 23313114)
- Catecholamines inhibits the reaction [COMT protein results in increased methylation of Estradiol] (PMID 15292328)
- COMT protein results in increased metabolism of and results in decreased activity of Estradiol (PMID 18566989)
- COMT protein results in increased methylation of Estradiol (PMID 15292328)
- 2-hydroxyestradiol inhibits the reaction [Estradiol results in increased expression of CTSD] (PMID 10030690)
- 2-hydroxyestrone inhibits the reaction [Estradiol results in increased expression of CTSD] (PMID 10030690)
- CYP19A1 protein results in increased chemical synthesis of Estradiol (PMID 21273442, 9435150)
- CYP1A1 protein results in increased degradation of Estradiol (PMID 15521013)
- CYP1A1 protein results in increased hydroxylation of Estradiol (PMID 10910964, 15908097)
- CYP1A1 protein results in increased metabolism of Estradiol (PMID 18456490)
- CYP1A2 protein results in increased hydroxylation of Estradiol (PMID 10910964)
- CYP1B1 protein results in increased hydroxylation of Estradiol (PMID 10910964, 15908097)
- CYP1B1 protein results in increased metabolism of Estradiol (PMID 18456490)
- 2,2-bis(4-hydroxyphenyl)-1,1,1-trichloroethane inhibits the reaction [Estradiol binds to ESR1 protein] (PMID 31289329)
- 7,3'-dihydroxy-4'-methoxyisoflavone inhibits the reaction [Estradiol binds to ESR1 protein] (PMID 20686605)
- bisphenol AF inhibits the reaction [Estradiol binds to ESR1 protein] (PMID 31289329)
- bisphenol A inhibits the reaction [Estradiol binds to ESR1 protein] (PMID 31289329)
- bisphenol B inhibits the reaction [Estradiol binds to ESR1 protein] (PMID 31289329)
- bisphenol Z inhibits the reaction [Estradiol binds to ESR1 protein] (PMID 31289329)
- ESR1 protein mutant form results in decreased susceptibility to [IGF1 protein co-treated with Estradiol] (PMID 19920132)
- Estradiol binds to and results in increased activity of ESR1 protein (PMID 18310284, 18644836, 21843587)
- Estradiol promotes the reaction [ESR1 protein binds to NCOA2 protein] (PMID 23583298)
- Estradiol promotes the reaction [NCOA1 protein binds to ESR1 protein] (PMID 17910454)
- Estradiol promotes the reaction [NCOA3 protein binds to ESR1 protein] (PMID 17910454)
- Estradiol promotes the reaction [PSMC5 protein binds to ESR1 protein] (PMID 14702340)
- fluorene-9-bisphenol inhibits the reaction [Estradiol binds to ESR1 protein] (PMID 31289329)
- Fulvestrant inhibits the reaction [Estradiol results in increased activity of ESR1 protein] (PMID 22989670)
- octamethylcyclotetrasiloxane inhibits the reaction [Estradiol binds to ESR1 protein] (PMID 14575643)
- perfluorooctanoic acid promotes the reaction [Estradiol results in increased expression of ESR1 mRNA] (PMID 23399300)
- 7,3'-dihydroxy-4'-methoxyisoflavone inhibits the reaction [Estradiol binds to ESR2 protein] (PMID 20686605)
- Estradiol binds to and results in increased activity of ESR2 protein (PMID 18310284, 18644836, 21843587)
- Estradiol promotes the reaction [PSMC5 protein binds to ESR2 protein] (PMID 14702340)
- Fulvestrant inhibits the reaction [Estradiol results in increased activity of ESR2 protein] (PMID 22989670)
- Estradiol binds to and results in increased activity of GPER1 protein (PMID 21300668)
- GPER1 protein affects the susceptibility to Estradiol (PMID 22645130)
- HSD17B1 protein results in increased abundance of Estradiol (PMID 25617485)
- HSD17B1 protein results in increased chemical synthesis of Estradiol (PMID 18855374)
- [HSD17B1 protein results in increased reduction of Estrone] which results in increased chemical synthesis of Estradiol (PMID 18855374)
- HSD17B2 protein results in increased metabolism of Estradiol (PMID 18855374, 21972996)
- [HSD17B2 protein results in increased metabolism of Estradiol] which results in increased chemical synthesis of Estrone (PMID 18855374)
- IGF1 protein results in increased secretion of Estradiol (PMID 23548939)
- RETN protein inhibits the reaction [IGF1 protein results in increased secretion of Estradiol] (PMID 23548939)
- Estradiol inhibits the reaction [Dihydrotestosterone results in increased expression of KLK3 mRNA] (PMID 15955889)
- [PRKACA protein mutant form co-treated with Testosterone] results in increased chemical synthesis of Estradiol (PMID 18535249)
- Estradiol promotes the reaction [Progesterone promotes the reaction [TRH protein results in increased expression of PRL mRNA]] (PMID 22785235)
- Estradiol promotes the reaction [TRH protein results in increased expression of PRL mRNA] (PMID 22785235)
- Estradiol results in increased expression of and results in increased secretion of PRL protein (PMID 18617618)
- [Estradiol results in increased expression of and results in increased secretion of PRL protein] which results in increased phosphorylation of TRPV1 protein (PMID 18617618)
- Progesterone promotes the reaction [Estradiol promotes the reaction [TRH protein results in increased expression of PRL mRNA]] (PMID 22785235)
- [[STS protein results in increased hydrolysis of estrone sulfate] which results in increased abundance of Estrone] which results in increased abundance of Estradiol (PMID 12413846)

Effects on cell and tissue processes:
- Estradiol results in increased cell differentiation, in Fetus, Liver, T-Lymphocytes (PMID 7826670)
- [Patulin results in decreased cell population proliferation] which results in increased abundance of Estradiol (PMID 24995434)
- Piperonyl Butoxide inhibits the reaction [Estradiol results in increased positive regulation of dopamine receptor signaling pathway], in Corpus Striatum (PMID 2986765)
- Estradiol results in increased positive regulation of intracellular estrogen receptor signaling pathway (PMID 30192161)
